Organism: Homo sapiens
Source: CORUM
Cell line: HEK293T cells
Purification: coimmunoprecipitation; gst pull down; western blot; flag tag
Reference: PMID 16331260

Subunits (2):
- SPI1 (Spi-1 proto-oncogene): Transcription factor PU.1
- DNMT3A (DNA methyltransferase 3 alpha): DNA (cytosine-5)-methyltransferase 3A

Complex: DNMT3A-SPI1 complex
The Ets transcription factor PU.1 is a hematopoietic master regulator essential for the development of myeloid and B-cell lineages. An interaction between PU.1 and DNA methyltransferases, DNA methyltransferase (Dnmt)3a and Dnmt3b (Dnmt3s) is shown. GST pulldown assay revealed that PU.1 directly interacted with the ATRX domain of Dnmt3s through the ETS domain. Results suggest that PU.1 may downregulate its target genes through an epigenetic modification such as DNA methylation (PMID: 16331260).
Synonyms: DNMT3A-PU.1 complex
Functions: DNA (cytosine-5-)-methyltransferase activity; transcription factor binding; methylation
Drugs: The two DNMT inhibitors azacitidine (5-Aza) and decitabine are hypomethylating agents (HMAs) currently approved for clinical use (PMID: 29301553). They are the most commonly used nucleoside agents in cancer. After cellular uptake, the first limiting step is the ATP-dependent phosphorylation of nucleosides to form monophosphorylated nucleotides. These monophosphorylated nucleotides are incorporated into DNA in the place of cytosine. Then, DNMTs recognize the azacytosine-guanine dinucleotide and catalyze the methylation reaction by forming a covalent bond with the cytosine ring. The covalent complex at C6 cannot be resolved through b-elimination, because of the presence of a nitrogen atom at position 5. Covalently trapped DNMTs are degraded, resulting in the depletion of cellular DNMTs. Decitabine can decrease DNMT1 and DNMT3A expression, reversing abnormal transcription activation, while azacitidine only targets DNMT1 (PMID: 34452630).
